# Wnt5b
Organism: Mus musculus
Protein name: Protein Wnt-5b

Receptors in cell-cell communication lists:
Fzd4 (Frizzled-4): listed by CellChatDB v2, ConnectomeDB2025, LIANA mouse consensus, OmniPath ligrecextra; ncWNT signalling; secreted signaling; KEGG: mmu04310; stimulation; PMID 25605717
Fzd1 (Frizzled-1): listed by CellChatDB v2, ConnectomeDB2025, OmniPath ligrecextra; ncWNT signalling; secreted signaling; KEGG: mmu04310; stimulation; PMID 25605717
Fzd2 (Frizzled-2): listed by CellChatDB v2, ConnectomeDB2025, OmniPath ligrecextra; ncWNT signalling; secreted signaling; KEGG: mmu04310; stimulation; PMID 25605717, 27036869
Fzd5 (Frizzled-5): listed by CellChatDB v2, ConnectomeDB2025, OmniPath ligrecextra; ncWNT signalling; secreted signaling; KEGG: mmu04310; stimulation; PMID 25605717
Fzd7 (Frizzled-7): listed by CellChatDB v2, ConnectomeDB2025, OmniPath ligrecextra; ncWNT signalling; secreted signaling; KEGG: mmu04310; stimulation; PMID 25605717
Fzd8 (Frizzled-8): listed by CellChatDB v2, ConnectomeDB2025, OmniPath ligrecextra; ncWNT signalling; secreted signaling; KEGG: mmu04310; stimulation; PMID 20093360, 25605717, 26849959
Fzd10 (Frizzled-10): listed by CellChatDB v2, OmniPath ligrecextra; ncWNT signalling; secreted signaling; KEGG: mmu04310; stimulation
Fzd3 (Frizzled-3): listed by CellChatDB v2, OmniPath ligrecextra; ncWNT signalling; secreted signaling; KEGG: mmu04310; stimulation; PMID 15578921, 16273260
Fzd6 (Frizzled-6): listed by CellChatDB v2, OmniPath ligrecextra; ncWNT signalling; secreted signaling; KEGG: mmu04310; stimulation; PMID 16273260
Fzd9 (Frizzled-9): listed by CellChatDB v2, OmniPath ligrecextra; ncWNT signalling; secreted signaling; KEGG: mmu04310; stimulation
Fzd1+Lrp5: listed by LIANA mouse consensus
Fzd1+Lrp6: listed by LIANA mouse consensus
Fzd10+Lrp5: listed by LIANA mouse consensus
Fzd10+Lrp6: listed by LIANA mouse consensus
Fzd2+Lrp5: listed by LIANA mouse consensus
Fzd2+Lrp6: listed by LIANA mouse consensus
Fzd3+Lrp5: listed by LIANA mouse consensus
Fzd3+Lrp6: listed by LIANA mouse consensus
Fzd5+Lrp5: listed by LIANA mouse consensus
Fzd5+Lrp6: listed by LIANA mouse consensus
Fzd6+Lrp5: listed by LIANA mouse consensus
Fzd6+Lrp6: listed by LIANA mouse consensus
Fzd7+Lrp5: listed by LIANA mouse consensus
Fzd7+Lrp6: listed by LIANA mouse consensus
Fzd8+Lrp5: listed by LIANA mouse consensus
Fzd8+Lrp6: listed by LIANA mouse consensus
Fzd9+Lrp5: listed by LIANA mouse consensus
Fzd9+Lrp6: listed by LIANA mouse consensus
Klrg2 (Killer cell lectin-like receptor subfamily G member 2): listed by LIANA mouse consensus
Lrp6 (Low-density lipoprotein receptor-related protein 6): listed by CellTalkDB; PMID 25425204
Ror2 (Tyrosine-protein kinase transmembrane receptor ROR2): listed by ConnectomeDB2025; inferred from the human pair; PMID 38123680